MNXR115672: acyl-[acyl-carrier-protein]--phospholipid O-acyltransferase

Reaction: a 2-acyl-sn-glycero-3-phosphoethanolamine + an acyl-[acyl-carrier protein] = a phosphatidylethanolamine + a soluble [acyl-carrier protein]
Not balanced or not checked.
Compounds:
- a 2-acyl-sn-glycero-3-phosphoethanolamine (MNXM101606; chebi:65213), C6H13NO7P*, charge 0, SMILES [*]C(=O)O[C@H](CO)COP(=O)([O-])OCC[NH3+]
- an acyl-[acyl-carrier protein] (MNXM729093; metacycM:ACYL-ACP), C15H24N3O9PS*3, charge -1, SMILES [*]N[C@@H](COP(=O)([O-])OCC(C)(C)[C@@H](O)C(=O)NCCC(=O)NCCSC([*])=O)C([*])=O
- a phosphatidylethanolamine (MNXM734020; metacycM:L-1-PHOSPHATIDYL-ETHANOLAMINE), C7H12NO8P*2, charge 0, SMILES [*]C(=O)OC[C@H](COP(=O)([O-])OCC[NH3+])OC([*])=O
- a soluble [acyl-carrier protein] (MNXM740695; metacycM:ACP), C14H25N3O8PS*2, charge -1, SMILES [*]N[C@@H](COP(=O)([O-])OCC(C)(C)[C@@H](O)C(=O)NCCC(=O)NCCS)C([*])=O
EC numbers: 2.3.1.40 (acyl-[acyl-carrier-protein]--phospholipid O-acyltransferase)

The same reaction in each source database:
- MetaCyc ACYLGPEACYLTRANS-RXN: an acyl-[acyl-carrier protein] + a 1-lysophosphatidylethanolamine <=> a soluble [acyl-carrier protein] + a phosphatidylethanolamine
